MNXR167801: reaction in the MetaNetX namespace

Reaction: H(+) (MNXM1) + ADP (MNXM40333) + 1-octadecanoyl-2-(9Z)-octadecenoyl-sn-glycero-3-phospho-1D-myo-inositol 5-phosphate (MNXM76681) = ATP (MNXM3) + 1-octadecanoyl-2-(9Z)-octadecenoyl-sn-glycero-3-phospho-1D-myo-inositol (MNXM680600)
Mass and charge balanced.
Compounds:
- H(+) (MNXM1; mnx:PROTON), H, charge 1, SMILES [H+]
- ADP (MNXM40333; chebi:456216), C10H12N5O10P2, charge -3, SMILES NC1=NC=NC2=C1N=CN2[C@@H]1O[C@H](COP(=O)([O-])OP(=O)([O-])[O-])[C@@H](O)[C@H]1O
- 1-octadecanoyl-2-(9Z)-octadecenoyl-sn-glycero-3-phospho-1D-myo-inositol 5-phosphate (MNXM76681; chebi:77164), C45H83O16P2, charge -3, SMILES CCCCCCCC/C=C\CCCCCCCC(=O)O[C@H](COC(=O)CCCCCCCCCCCCCCCCC)COP(=O)([O-])O[C@H]1[C@H](O)[C@@H](OP(=O)([O-])[O-])[C@H](O)[C@@H](O)[C@H]1O
- ATP (MNXM3; chebi:30616), C10H12N5O13P3, charge -4, SMILES NC1=NC=NC2=C1N=CN2[C@@H]1O[C@H](COP(=O)([O-])OP(=O)([O-])OP(=O)([O-])[O-])[C@@H](O)[C@H]1O
- 1-octadecanoyl-2-(9Z)-octadecenoyl-sn-glycero-3-phospho-1D-myo-inositol (MNXM680600; chebi:77163), C45H84O13P, charge -1, SMILES CCCCCCCC/C=C\CCCCCCCC(=O)O[C@H](COC(=O)CCCCCCCCCCCCCCCCC)COP(=O)([O-])O[C@@H]1[C@H](O)[C@H](O)[C@@H](O)[C@H](O)[C@H]1O

The same reaction in each source database:
- Rhea 40379: 1-octadecanoyl-2-(9Z)-octadecenoyl-sn-glycero-3-phospho-1D-myo-inositol + ATP = 1-octadecanoyl-2-(9Z)-octadecenoyl-sn-glycero-3-phospho-1D-myo-inositol 5-phosphate + ADP + H(+)
